ACTBL2: pathway-derived functional interactions
Reactome functional interaction network. Organism: Homo sapiens.

- ACTBL2 is acted on by [catalysis, same complex, shared input] CTNNB1, PTK2, PTK2B.
- ACTBL2 is acted on by [catalysis, same complex] ARPC5.
- ACTBL2 is acted on by [catalysis] ADAM17, ARPC4, MMP1, MMP13, MMP14, MMP15, MMP16, MMP19, MMP2, MMP20, MMP21, MMP23B, MMP24, MMP25, MMP27, MMP7, MMP8, MMP9, RAC1, RHOG, RHOJ, RHOQ.
- ACTBL2 is functionally linked, without direction, to [same complex, shared input] ACTN1, ACTN2, ACTN4, AP2A1, AP2A2, CDH1, CDH10, CDH11, CDH12, CDH13, CDH15, CDH16, CDH17, CDH18, CDH19, CDH20, CDH22, CDH23, CDH24, CDH3, CDH4, CDH5, CDH6, CDH7, CDH8, CDH9, CDHR1, CDHR2, CELSR1, CELSR2, CELSR3, COL10A1, COL11A1, COL11A2, COL12A1, COL13A1, COL14A1, COL15A1, COL16A1, COL17A1, COL1A1, COL1A2, COL20A1, COL27A1, COL2A1, COL3A1, COL4A1, COL4A2, COL4A3, COL4A4, COL4A5, COL4A6, COL5A1, COL5A2, COL5A3, COL6A1, COL6A2, COL6A3, COL8A1, COL8A2, COL9A1, COL9A2, COL9A3, DCHS1, DMBT1, FAT1, FAT2, FLNA, FLNB, FN1, HIP1, HTT, ITGA1, ITGA10, ITGA11, ITGA2, ITGA2B, ITGA3, ITGA4, ITGA5, ITGA6, ITGA7, ITGA8, ITGA9, ITGAD, ITGAE, ITGAL, ITGAM, ITGAV, ITGAX, ITGB1, ITGB2, ITGB4, ITGB5, ITGB6, ITGB7, ITGB8, ITGBL1, LAMA1, LAMA2, LAMA3, LAMA4, LAMA5, LAMB1, LAMB2, LAMB3, LAMB4, LAMC1, LAMC2, LAMC3, MYH1, MYH10, MYH11, MYH13, MYH14, MYH2, MYH3, MYH4, MYH6, MYH7, MYH7B, MYH8, MYH9, NTN4, PCDH1, PCDH10, PCDH11X, PCDH11Y, PCDH12, PCDH15, PCDH20, PCDH7, PCDH8, PCDH9, PCDHA1, PCDHA10, PCDHA11, PCDHA12, PCDHA13, PCDHA2, PCDHA3, PCDHA4, PCDHA5, PCDHA6, PCDHA7, PCDHA8, PCDHA9, PCDHAC1, PCDHAC2, PCDHB1.
- ACTBL2 is functionally linked, without direction, to [same complex, shared input] PCDHB10, PCDHB11, PCDHB12, PCDHB13, PCDHB14, PCDHB15, PCDHB16, PCDHB2, PCDHB3, PCDHB4, PCDHB5, PCDHB6, PCDHB7, PCDHB8, PCDHGA1, PCDHGA10, PCDHGA11, PCDHGA12, PCDHGA2, PCDHGA3, PCDHGA5, PCDHGA6, PCDHGA7, PCDHGA8, PCDHGB1, PCDHGB2, PCDHGB4, PCDHGB6, PCDHGB7, PCDHGC3, PCDHGC4, PCDHGC5, VCL.
- ACTBL2 is functionally linked, without direction, to [same complex] ARPC1A, ARPC1B, ARPC5L, CTNNA1, CTNNA2, JUP.
- ACTBL2 is functionally linked, without direction, to [shared input] ACTB, ACTG1, LIMS1, PARVA, PARVB.